Pathway figure: The proposed mechanisms by which HMGB1 regulates lipolysis in adipocytes
Paper: HMGB1 Regulates Adipocyte Lipolysis via Caveolin-1 Signaling: Implications for Metabolic and Cardiovascular Diseases. Julia Chu-Ning Hsu, et al. Int J Mol Sci. 2025 May;26(9). PMC12071352, F7
Possible Homo sapiens genes, matched automatically to the figure's text: CAMP

Caption: Schematic illustration of the proposed mechanisms by which HMGB1 regulates lipolysis in adipocytes. HMGB1 is a key lipid metabolism regulator through the c-Src/CAV1 signaling pathway. HMGB1 does not affect adipogenesis, including preadipocyte proliferation or differentiation, but significantly inhibits lipolysis in mature adipocytes. This inhibition occurs through the suppression of HSL phosphorylation and ERK activation, without altering upstream cAMP signaling, and acts downstream of β3-adrenoreceptor activation. In mature adipocytes, HMGB1 physically interacts with CAV1, whose phosphorylation by Src kinase negatively regulates HMGB1 secretion. As a result, HMGB1 serves as a negative regulator of lipolysis through CAV1-dependent mechanisms, highlighting a potential therapeutic target for obesity-related cardiovascular diseases
